# Chromomycin A3 (JAN)
KEGG drug D02062

[Properties]
Formula: C57H82O26
Exact mass: 1182.5094
Mol weight: 1183.2454
Source: Streptomyces griseus

[Efficacy]
Antibiotic, Antineoplastic

[Comment]
Same as: C13569

[Cross-references]
CAS: 7059-24-7
PubChem: 7849124
ChEBI: 34638
LigandBox: D02062
NIKKAJI: J92.365F
